Left side:
- N-hexadecanoylsphing-4-enine [N-hexadecanoylsphingosine]: CHEBI:72959; formula C34H67NO3, charge 0; SMILES CCCCCCCCCCCCC/C=C/[C@@H](O)[C@H](CO)NC(=O)CCCCCCCCCCCCCCC
- H2O [water]: CHEBI:15377; formula H2O, charge 0; SMILES O
Right side:
- sphing-4-enine [sphingosine(1+)]: CHEBI:57756; formula C18H38NO2, charge 1; SMILES CCCCCCCCCCCCC/C=C/[C@@H](O)[C@@H]([NH3+])CO
- hexadecanoate: CHEBI:7896; formula C16H31O2, charge -1; SMILES CCCCCCCCCCCCCCCC(=O)[O-]
Reaction SMILES (left to right): CCCCCCCCCCCCC/C=C/[C@@H](O)[C@H](CO)NC(=O)CCCCCCCCCCCCCCC.[H]O[H]>>CCCCCCCCCCCCC/C=C/[C@@H](O)[C@@H]([NH3+])CO.CCCCCCCCCCCCCCCC(=O)[O-]
Status: approved, chemically balanced.

Enzymes curated in Swiss-Prot (20 proteins, 12 organisms):
- Homo sapiens (Human): NAAA, N-acylethanolamine-hydrolyzing acid amidase (Q02083; physiological direction left-to-right; experimental; PMID:15655246); ASAH1, Acid ceramidase (Q13510; physiological direction left-to-right and right-to-left; experimental; PMID:12764132, PMID:15655246); ACER2, Alkaline ceramidase 2 (Q5QJU3; physiological direction left-to-right; experimental; PMID:16940153, PMID:20089856); ASAH2, Neutral ceramidase (Q9NR71; physiological direction left-to-right and right-to-left; experimental; PMID:10781606, PMID:17475390)
- Mus musculus (Mouse): Acer2, Alkaline ceramidase 2 (Q8VD53; physiological direction left-to-right; by similarity); Naaa, N-acylethanolamine-hydrolyzing acid amidase (Q9D7V9; physiological direction left-to-right; by similarity); Asah2, Neutral ceramidase (Q9JHE3; physiological direction left-to-right and right-to-left; experimental; PMID:10652340); Asah1, Acid ceramidase (Q9WV54; physiological direction left-to-right and right-to-left; by similarity)
- Mycobacterium tuberculosis (strain ATCC 25618 / H37Rv): Rv0669c, Neutral ceramidase (O06769; experimental; PMID:20139604)
- Rattus norvegicus (Rat): Naaa, N-acylethanolamine-hydrolyzing acid amidase (Q5KTC7; physiological direction left-to-right; by similarity); Asah1, Acid ceramidase (Q6P7S1; physiological direction left-to-right and right-to-left; by similarity); Asah2, Neutral ceramidase (Q91XT9; physiological direction left-to-right and right-to-left; experimental; PMID:10488143, PMID:11278489, PMID:11328816, PMID:15217782)
- Saccharomyces cerevisiae (strain ATCC 204508 / S288c) (Baker's yeast): YPC1, Alkaline ceramidase YPC1 (P38298; physiological direction left-to-right; experimental; PMID:10702247)
- Balaenoptera acutorostrata scammoni (North Pacific minke whale) (Balaenoptera davidsoni): ASAH1, Acid ceramidase (A0A383ZFX3; physiological direction left-to-right and right-to-left; by similarity)
- Bos taurus (Bovine): ASAH1, Acid ceramidase (Q17QB3; physiological direction left-to-right and right-to-left; by similarity)
- Cavia porcellus (Guinea pig): NAAA, N-acylethanolamine-hydrolyzing acid amidase (H0VCJ6; physiological direction left-to-right; by similarity)
- Heterocephalus glaber (Naked mole rat): ASAH1, Acid ceramidase (A0A0P6JG37; by similarity)
- Macaca fascicularis (Crab-eating macaque) (Cynomolgus monkey): ASAH1, Acid ceramidase (Q60HH4; physiological direction left-to-right and right-to-left; by similarity)
- Oryctolagus cuniculus (Rabbit): NAAA, N-acylethanolamine-hydrolyzing acid amidase (G1T7U7; physiological direction left-to-right; by similarity)
- Pan troglodytes (Chimpanzee): ASAH1, Acid ceramidase (A5A6P2; physiological direction left-to-right and right-to-left; by similarity)

Literature: PMID:10702247, PMID:12764132, PMID:10652340, PMID:20089856, PMID:11278489, PMID:20139604, PMID:15655246

These participants make up RHEA:38891: N-hexadecanoylsphing-4-enine + H2O = sphing-4-enine + hexadecanoate
Gene Ontology function: GO:0017040 N-acylsphingosine amidohydrolase activity
Specific form of: an N-acylsphing-4-enine + H2O = sphing-4-enine + a fatty acid (RHEA:20856)
